iAM_Pv461: Pyruvate metabolism
Organism: Plasmodium vivax Sal-1
2 reactions and 1 gene.
The model file names no subsystems; reactions are grouped by the subsystem or pathway that their identifiers have in BiGG, VMH, KEGG or MetaCyc, so a group may be only a fragment of its pathway.

1. Methyglyoxylate synthase 2 (from g3p) (MGSA2)
   Glyceraldehyde 3-phosphate -> Methylglyoxal + Phosphate  (cytosol)

2. Acetyl-CoA synthetase (ACS), EC 6.2.1.1
   Acetate + ATP + Coenzyme A <-> Acetyl-CoA + AMP + Diphosphate  (cytosol)
   Genes: PVX_114495